MNXR137266: 1-(5-phosphoribosyl)-5-[(5-phosphoribosylamino)methylideneamino] imidazole-4-carboxamide isomerase

Reaction: 5-[(5-phospho-1-deoxy-D-ribulos-1-ylamino)methylideneamino]-1-(5-phospho-D-ribosyl)imidazole-4-carboxamide (MNXM10287) = 1-(5-phospho-beta-D-ribosyl)-5-[(5-phospho-beta-D-ribosylamino)methylideneamino]imidazole-4-carboxamide (MNXM1397)
Not balanced or not checked.
Compounds:
- 5-[(5-phospho-1-deoxy-D-ribulos-1-ylamino)methylideneamino]-1-(5-phospho-D-ribosyl)imidazole-4-carboxamide (MNXM10287; seedM:cpd16791)
- 1-(5-phospho-beta-D-ribosyl)-5-[(5-phospho-beta-D-ribosylamino)methylideneamino]imidazole-4-carboxamide (MNXM1397; chebi:58435), C15H21N5O15P2, charge -4, SMILES NC(=O)C1=C(/N=C/N[C@@H]2O[C@H](COP(=O)([O-])[O-])[C@@H](O)[C@H]2O)N([C@@H]2O[C@H](COP(=O)([O-])[O-])[C@@H](O)[C@H]2O)C=N1

The same reaction in each source database:
- ModelSEED rxn12992 (1-(5-phosphoribosyl)-5-[(5-phosphoribosylamino)methylideneamino] imidazole-4-carboxamide isomerase; HIS6): phosphoribosylformiminoaicar-phosphate = 5-[(5-phospho-1-deoxy-D-ribulos-1-ylamino)methylideneamino]-1-(5-phospho-D-ribosyl)imidazole-4-carboxamide
